UBE2W (ubiquitin-conjugating enzyme E2W (putative))
Signalling relations curated in SPIKE. Organism: Homo sapiens.

- Interacts with: POLR2C (Y2H) [PMID 16169070, 17145710]; AKR1C3 (Y2H) [PMID 16169070, 17145710]